# Mitochondrial MOM 

Organism: Mus musculus
Source: MitoCarta3.0 (Rath et al. 2021, PMID:33174596)

Members (2):
- Mief1 (mitochondrial elongation factor 1)
- Star (steroidogenic acute regulatory protein)

Parent terms: is a MitoCarta3.0 mitochondrial proteome
